2-[4-(methylsulfanyl)butyl]-sulfinylhydroximate-O-sulfate (cpd34033) in ModelSEED biochemistry

formula C6H11NO5S3, charge -2, mass 274.344; SMILES CS(=O)CCCCC(=S)[N-]OS(=O)(=O)[O-]; InChIKey CZBYGTMWAUIQTK-UHFFFAOYSA-L

Synonyms: (Z)-4-methylsufinylbutyl-N-(sulfonatooxy)methanimidothioate; 2-[4-(methylthio)butyl]-sulfinylhydroximate-O-sulfate

MetaCyc CPD-19506; ChEBI 183093

Formed in:
- H2O + Glucoraphanin <=> D-Glucose + H+ + 2-[4-(methylsulfanyl)butyl]-sulfinylhydroximate-O-sulfate (rxn42104)
Consumed in:
- 2-[4-(methylsulfanyl)butyl]-sulfinylhydroximate-O-sulfate => Sulfate + S + 5-methylsulfinylpentyl nitrile (rxn56683)
- 2-[4-(methylsulfanyl)butyl]-sulfinylhydroximate-O-sulfate => Sulfate + sulforaphane (rxn56689)